Biotransformation rule bt0028: Cyanamide -> Urea derivative (EAWAG-BBD)

Aerobic Likelihood: Neutral
EAWAG-BBD Reaction(s):
- Cyanamide (NC#N) + H2O => Urea (NC(N)=O); catalysed by cyanamide hydratase (EC 4.2.1.69); reference: Maier-Greiner UH, Obermaier-Skrobranek BM, Estermaier LM, Kammerloher W, Freund C, Wulfing C, Burkert UI, Matern DH, Breuer M, Eulitz M, et al.. Proc Natl Acad Sci U S A (1991) 88(10): 4260-4.
Similarities:
bt0298: substituted Isonitrile --> N-substituted Formamide
Enzymes whose known reactions match this rule in silico (enviLink): cyanamide hydratase (EC 4.2.1.69).